pxna (ZFIN:ZDB-GENE-040105-1)
GO-CAM causal activity model. Organism: Danio rerio.

Annotated activities:
- pxna acts causally upstream of or within myotome development [genetic interaction: PMID 28315297]
- pxna acts causally upstream of or within chordate embryonic development [expression pattern: PMID 12925747]
- pxna acts causally upstream of or within skeletal muscle tissue development [genetic interaction: PMID 23109907]
- pxna acts causally upstream of or within somitogenesis [expression pattern: PMID 12925747]